inositol 1-phosphate
Homo sapiens, Comparative Toxicogenomics Database, MeSH C002647

Inositol 1-phosphate results in increased expression of mRNA:
- PPARGC1A (PMID 23056435)

Interactions in context:
- [Leukotriene D4 binds to and results in increased activity of CYSLTR2 protein] which results in increased chemical synthesis of inositol 1-phosphate (PMID 33288675)

Effects on cell and tissue processes:
- [CYSLTR2 protein mutant form results in increased G protein-coupled receptor signaling in absence of ligand] which results in increased chemical synthesis of inositol 1-phosphate, in HEK293 Cells (PMID 33288675)
